MNXR168563: reaction in the MetaNetX namespace

Reaction: FADH2 (MNXM1105762) + a (2E)-enoyl-CoA (MNXM1364410) = FAD (MNXM1364149) + a 2,3-saturated acyl-CoA (MNXM726999)
Not balanced or not checked.
Compounds:
- FADH2 (MNXM1105762; chebi:58307), C27H33N9O15P2, charge -2, SMILES CC1=CC2=C(C=C1C)N(C[C@H](O)[C@H](O)[C@H](O)COP(=O)([O-])OP(=O)([O-])OC[C@H]1O[C@@H](N3C=NC4=C3N=CN=C4N)[C@H](O)[C@@H]1O)C1=C(N2)C(=O)NC(=O)N1
- a (2E)-enoyl-CoA (MNXM1364410; chebi:58856), C24H33N7O17P3S*, charge -4, SMILES [*]/C=C/C(=O)SCCNC(=O)CCNC(=O)[C@H](O)C(C)(C)COP(=O)([O-])OP(=O)([O-])OC[C@H]1O[C@@H](N2C=NC3=C2N=CN=C3N)[C@H](O)[C@@H]1OP(=O)([O-])[O-]
- FAD (MNXM1364149; chebi:57692), C27H33N9O15P2, charge 0, SMILES CC1=CC2=C(C=C1C)N(C[C@H](O)[C@H](O)[C@H](O)COP(=O)(O)OP(=O)(O)OC[C@H]1O[C@@H](N3C=NC4=C3N=CN=C4N)[C@H](O)[C@@H]1O)C1=NC(=O)NC(=O)C1=N2
- a 2,3-saturated acyl-CoA (MNXM726999; chebi:65111), C24H35N7O17P3S*, charge -4, SMILES [*]CCC(=O)SCCNC(=O)CCNC(=O)[C@H](O)C(C)(C)COP(=O)([O-])OP(=O)([O-])OC[C@H]1O[C@@H](N2C=NC3=C2N=CN=C3N)[C@H](O)[C@@H]1OP(=O)([O-])[O-]

The same reaction in each source database:
- Rhea 44700: a 2,3-saturated acyl-CoA + FAD + H(+) = a (2E)-enoyl-CoA + FADH2
